Organism: Bos taurus
Type: enzyme
General function: Involved in protein binding

## Associated metabolites
Calcium

Protein: Transient receptor potential cation channel, subfamily C, member 1, short isoform (gene TRPC1, UniProt A7VJS3, BMDBP02709)